Caption: An overview of the reconstructed primary metabolic pathways in C. protothecoides. Dashed arrows denote simplified multiple steps in a pathway. Dotted arrows denote intracellular transmembrane transport reaction. Ac, Acetate; AcCoa, acetyl CoenzymeA; AH, acetaldehyde; AKG, α-ketoglutarate; Cit, citrate; DHAP, dihydroxyacetone phosphate; E4P, erythrose-4-phosphate; EtOH, ethanol; F6P, fructose-6-phosphate; FBP, fructose-1,6-bisphosphate; Fum, fumarate; G3P, glucose-3-phosphate; G6P, glucose-6-phosphate; Glx, glyoxylate; Go3P, glycerol-3-phosphate; Gr, glycerate; Hpyr, hydroxypyruvate; Isocit, isocitrate; Lac, lactate; Mal, malate; OAA, oxaloacetate; 3PG, 3-phosphoglycerate; P5P, pentose-5-phosphate; PEP, phosphoenolpyruvate; PGI, phosphoglycolate; PGluc, 6-phosphogluconate; PI, phosphatidyl-inositol; PSP, Pyr, pyruvate; RuBP, ribulose-1,5-bisphosphate; SBP, sedoheptulose-1,7-bisphosphate; S7P, sedoheptulose-7-phosphate.
Paper: Genome-Based Metabolic Mapping and 13C Flux Analysis Reveal Systematic Properties of an Oleaginous Microalga Chlorella protothecoides. Chao Wu, et al. Plant Physiol. 2015 Feb;167(2):586-599. PMC4326735, Figure 2
Pathway figure: Reconstructed primary metabolic pathways in C
